Curated chemical-gene interactions, Comparative Toxicogenomics Database (part 1 of 3)
Organism: Danio rerio

The compound results in increased expression of mRNA:
- abca2, abcc6b.2, abcf1, abhd4, acat2, acbd7, ackr4a, ackr4b, aclya, aco2, acp1, acp6, acsl4b, adgrb1b, adi1, adm2a, adora2b, aga, agt, ahcyl1, aifm2, aifm4, akap12b, aldh1l2, aldoaa, aldocb, alg2, angptl2b, ankrd1b, anxa13, anxa2a, anxa3b, arf5, arfip2a, arhgef10lb, arl13a, arpc5a, arpp19a, arpp21, asns, atad1b, atf3, atf6, atl3, atp2a2a, atp2a2b, atp6v0a2b, atp6v0b, atp6v1ab, atp7a, avl9, baiap2a, bcap31, bcl3, bcr, bzw1b, c3a.4, c6.2, c7b, ca5a, cadpsb, calca, calm1b, calr, calr3a, calr3b, calua, calub, canx, cbx7a, ccdc106a, ccn2a, ccnd1, cd63, cd9b, cdh2, celf3a, cers2b, cfb, cfl1, chchd10, chid1, chn1, chst6, cidec, ckap4, clcn4, clcn5b, cldn15lb, cldn3c, cldn3d, cldn7a, cldnb, clgn, clptm1l, clpxa, clta, cmpk1, cnih1, cnpy1, cntnap5b, cog2, col5a1, cox5b2, cptp, crb3b, creld1b, creld2, csnk1e, csrnp1a, cyb561d2, cyb5b, cyb5r2, CYC, cyp24a1, cyp26b1, cyp3c3, zgc:165573, dbi, ddit4, ddost, derl1, derl2, derl3, desi1a, desi1b, dhrs13a.1, dlat, dnah5l, dnajb11, dnajb9b, dnajc3a, dnajc3b, dpp3, dse, dusp4, dync1i2b, dynlrb1, edem1, edem3, eef2l2, egr2a, egr3, ehd1a, eif5a2, elovl5, eno1a, entpd4, epha2a, ergic1 (PMID 29361514)
- erlec1, ero1a, esm1, f5, f9b, fam234b, fdps, fga, fgb, fgf13b, fgf4, fgg, fhl1b, fhl3b, ficd, fitm2, fkbp10b, fkbp11, fkbp2, flna, fndc3ba, fosl1a, fosl2, frem2b, fstl1a, fstl3, furina, g6pd, gadd45ga, galns, gch1, gdi1, gdpd5b, gfer, gfpt1, ggcx, gls2b, glsb, gmds, gmppab, golt1bb, gpr180, gprc5c, gramd1a, grin1a, gsap, gsr, gss, gstp1.1, h2ax1, hbegfb, hcar1-4, hephl1b, herpud1, hif1al, hk2, hm13, hmga1a, hmgn3, homeza, hprt1, hs3st1l2, hsd17b12a, hsp70.1, hsp70.2, hsp70l, hsp90aa1.2, hsp90b1, hspa13, hspa5, hyal2a, hyou1, idi1, ift20, igfbp1b, igfbp3, il11a, il13ra1, insig1, irf7, itm2cb, itpkcb, ivns1abpb, jun, junba, kcne4, kif1ab, kifl, klf6a, kpna2, kras, laptm4b, lect2.1, leng9, lepa, lepr, letmd1, lipca, lipg, lman2lb, lmx1ba, loxl2a, lpgat1, lrp1ab, lrpap1, ltk, lyve1a, maff, man1a1, manf, mapre1b, mcfd2, mcl1b, mdkb, metrnlb, mfge8a, slc75a1, mgll, mgst3b, mid1ip1a, mideasb, midn, mlec, mllt1b, mmp13a.1, mogs, morn4, msrb2, mthfd1l, mtmr7a, mvda, mvk, myd88, mydgf, myl9b, myrfl, nab1b, nansa, ncln, necab3, necap1, nell2b, nfasca, nfe2l1a, nid2a, nipa2, nitr8, notum2, nppb, nsdhl (PMID 29361514)
- ntd5, nuak1a, nucb1, nucb2b, nus1, oaz2b, odc1, os9, ost4, ostc, oxsr1a, p3h4, pam, pappa2, papss2b, pbk, pcgf5b, pcna, pdia3, pdia4, pdia6, peds1b, pelo, pfkpa, pfn2b, pgd, pgp, phactr2, phgdh, phlda2, pik3c2a, plek, plod1a, plod3, plpp5, pltp, plvapb, plxnc1, pmm2, pmt, pnp5a, poglut2, ppib, ppm1la, ppp1cab, ppp1r11, ppp1r15b, ppp2r1bb, ppp4cb, prdx1, prg4b, prkacba, prkcq, prlra, prodha, psat1, ptbp1b, ptgs2a, ptp4a3a, ptrh1, rab11al, rab41, rab5if, rabac1, rabl6a, rapgef5b, rarres3l, rasa3, rassf1, rbbp4, rcn3, rdh12, reep5, rer1, retreg1, rhoca, rin1a, rln1, rln3a, rnasekb, rnd2, rpa1, rtn4rl2b, s100a10b, s1pr1, sacs, samd4a, sat1a.2, scocb, sdc4, sdf2, sdf2l1, sec11a, sec23a, sec61a1b, sel1l, selenos, sema3b, sema4gb, septin4b, serpinb1, serpinb14, sgk1, sgk2b, sgsm3, shroom4, sigmar1, sik1, sil1, slc10a3, slc13a5a, slc16a3b, slc16a4, slc16a6b, slc1a4, slc20a2, slc22a6l, slc25a15a, slc25a15b, slc25a6, slc26a2, slc26a5, slc27a1b, slc29a4a, slc35b1, slc35e3, slc38a2, slc38a3a, slc38a3b, slc38a5a, slc39a6, slc39a7, slc46a2, slc4a7, slc66a1, slc6a22.1, slc6a8, slc7a10a, slc7a3a, smarca5, smox, smtnl2, snx10a, snx12, sobpb, spata20, spcs2, spcs3, sptlc2b, ssr4 (PMID 29361514)
- stab2, stc2b, stim2b, stt3b, sult1st1, sult1st5, surf4l, swap70b, syngr2a, tacc1, tars1, tcima, tcirg1b, tdrd5, tent5ba, tent5bb, tfr2, tiparp, tm7sf2, tm9sf1, tmco1, tmed10, tmed2, tmed3, tmed9, tmem114, tmem154, tmem176l.2, tmem263, tmem41b, tmem97, tnfaip6, tnfrsf1a, tpm3, trabd, tram1, tspan33a, tspan36, ttc41, txna, txndc11, txndc12, txndc5, uba5, ube2al, ube2d2l, ublcp1, uchl1, ufc1, ufm1, ugp2b, ugt1b4, ugt5d1, ugt8, usp2a, vcp, vmp1, vti1b, wdr83os, xpo1a, xpo1b, yars1, ywhag2, ywhaqb, zbtb16b, zbtb4, zmpste24, znhit2 (PMID 29361514)
- abat, arpc5b, ca8, chp2, ctsla, cyp3c1, dnajc12, eno1b, ephb4b, fuca1.1, gbx1, gldc, hsp70.3, mapk14b, msx3, myl6, nab1a, pbxip1a, PFKFB4, pter, rasd1, sdc2, serp1, serpine2, slc16a9a, stx2a, tle3b, txnipb, uso1 (PMID 24355176)
- dre-mir-130a-1, dre-mir-146b-1, dre-mir-153a, dre-mir-216a, dre-mir-727, dre-mir-731, dre-mir-736, dre-mir-107, mir10d, mir130b, dre-mir-183, mir18b, mir210, mir2188, mir2189, mir30d, mir461, mir725, mir732, mir738, MIRLET7A1, mirlet7j, nc.rny2 (PMID 22298809)
- cd8a, gata3, ighm, ight, il1b, mmp9, tbx21 (PMID 30063756)
- eef1a1l1, gfap, nes, neurog1, nkx2.2a, tuba1b (PMID 19460430)
- aldh1a2, cyp26a1, hmgcra, sardh (PMID 32979392)
- entpd1, entpd2a.2 (PMID 21704070)
- gpx3, slc16a9b (PMID 22253472)
- oxt (PMID 23342055)

The compound results in decreased expression of mRNA:
- a2m2e, aamp, abcg2a, abcg5, abcg8, acad11, acadm, acads, acat1, acot11b, acot16, acsf2, adh5, adh8a, adh8b, agla, agmat, agmo, agxta, ahcy, ahsgb, ahsga, akr1a1a, akr7a3, akt2l, aldh1l1, aldh2.1, aldh6a1, aldh7a1, aldh9a1a.1, aldh9a1a.2, aldob, ampd3a, amt, amy2a, angptl3, ankrd24, ankrd31, ankrd9, anpepb.1, apoba, apobb.1, apobb.2, apoc1, apoda.2, arl5c, armc2, arsa, asic1a, atf7ip, atg4da, atp6v0e1, bco1, bco2l, bdh2, bend3, bfb, bhlhe40, bmp7a, bnip3, c6ast3, c6ast4, c8b, caprin1b, cat, cbln8, cbln9, cbsa, ccdc141, cct8, cel.1, cel.2, ces2a, ces3, cetp, cfhl1, chia.3, cishb, cnot6l, cog5, comtd1a, coq8aa, coq9, cpa1, cpa4, cpa5, cpb1, cpeb4a, crfb2, crip3, crtc2, cry1a, cry1b, cry2, cry5, cryba1a, crybb1l3, cthl, ctps1b, ctrb.1, ctrl, cyp1a, cyp27a1.1, cyp27a1.4, cyp27b1, cyp2aa1, cyp2aa2, cyp2aa4, cyp2ad2, cyp2ad6, cyp2k19, cyp2k21, cyp2n13, cyp2p8, cyp2r1, cyp2u1, cyp2v1, cyp2x12, cyp2x8, cyp2x9, cyp3a65, cyp4v2a, cyp7a1, cyt1, cyt1l, dalrd3, dclk1b, dcxr, ddb2, ddc, ddx21, dedd2, dhdh.2, dio1, dnajc22, dusp1, eef1a1l1, eef1a1a, eef1a1l2, eef1g, eef2b, eepd1, eevs, efna1a, ehbp1l1b, eif4a1b, eif4ebp3l, ela2, ela3l, endou (PMID 29361514)
- enpp7.1, ephx5, etnppl, f7i, f9a, fabp10a, fabp2, fblim1, fbp1b, fetub, fggy, foxa1, foxa2, ftcd, gadd45ab, gamt, gapdh, gbe1b, gbp, gc, gcat, gigyf1b, gnai2b, gpd1c, grhprb, gstr, gstt1a, gtpbp4, guca1g, gys2, h3f3c, habp2, hdc, hgd, hkdc1, hlcs, hnrnpr, hoga1, hpda, hpxa, hsc70, hsd17b4, hsf2, hyi, ido1, igf2b, il15l, ing3, isoc2, itih2, jam2a, khk, klf11a, kmo, krt1-19d, krt1-19e, krt15, krt17, krt18a.2, krt5, krt91, krt92, leg1.1, leg1.2, lonrf1, lrrc17, mad2l1bp, maoa, map2k6, masp1, mctp2b, metap1, mfsd2ab, mibp2, mid1ip1b, mid1ip1l, miox, mmp23ba, mogat3a, msraa, mt2, mthfd1a, mthfs, mthfsd, mtss1la, mtus1a, mtus1b, mycb, myl7, mylipa, mylipb, naca, ncam2b, ndrg2, nfil3-6, nfkbiz, nfyc, nherf4a, nid1a, nisch, nit2, nme4, nop53, nop56, nqo1, nr0b2a, nr1d2b, nr5a5, nsa2, nt5dc2, oatx, oaz2a, papss2a, pbld, pdcd4b, pdia2, pebp1, pepd, per1b, per2, per3, pfkfb1, pfkfb4b, pfklb, phyh, phykpl, pklr, pls3, plscr3a, plxna4, pm20d1.1, pno1, pnpla3, pon2, ppdpfa, ppp1r3b, ppp1r3ca, ppp1r3cb, prdx2, prkacab, prss1, prss59.1, prss59.2, ptgdsb.1, ptprb, pygl, qpct, rack1, rbm39a, rbp2a (PMID 29361514)
- rbp4, rca2.2, rdh10a, reck, rgn, rh50, rida, rin2a, riox2, rnasel3, rnd1b, rpia, rpl3, rpl5b, rpl6, rpl7, rpl7a, rps4x, rps7, rrp1, rsl1d1, rsl24d1, rtn1a, rxraa, rxrgb, s100a10a, samd13, scp2a, sec14l7, selenoj, selenoo1, selenop, serbp1a, sesn1, sh3bp5b, sh3tc1, slc16a12a, slc1a3a, slc22a2, slc25a32a, slc25a36a, slc25a39, slc26a3.2, slc27a2a, slc2a2, slc2a5, slc3a2a, slc40a1, slc43a1b, slco1d1, sord, soul5, suclg1, sult1st4, sult1st6, sult3st2, sult3st3, sult3st4, sycn.2, syn1, tab1, tat, tcea3, tdo2a, tecta, tefa, thnsl2, tkfc, tmed6, tmem187, ttc38, ttc39b, tuba2, tuba7l, tuba8l2, txnipb, tymp, ugt1b1, ugt5b3, ugt5b4, ugt5b5, uox, upp2, uraha, uroc1, usp36, wdr43, xpc, zfp36l1b, znf395b (PMID 29361514)
- aagab, enoph1, h2ax, hsf1, idh3a, ints13, mtx1b, psmd11b, samm50, scfd1, slc25a33, spag7, uck2a, vbp1, znf438 (PMID 24355176)
- elavl3, gata1a, hand2, kdr, myb, neurog1, tbx1, ttn.2 (PMID 32369106)
- acox1, aldh2.2, cpt1b, dhfr, pex11a, rdh1 (PMID 32979392)
- mir153c, dre-mir-9-1, neurod6b, slc17a6a, slc6a1b (PMID 22253472)
- entpd1, entpd2a.1, entpd2a.2 (PMID 17698255)
- mir128-1, mir193b, mir203a (PMID 22298809)
- mbpa (PMID 19460430)

The compound affects the expression of mRNA:
- aimp1a, akap8l, arpp19b, atp5f1c, atp5mc1, atp5mc3a, atp5mg, atp5pd, atp5pf, ccnd1, ccng1, clic4, cnbpa, cope, cox5ab, cox6a1, cox7a2a, ctsd, ddx39b, dnajc9, EEF1D, fkbp3, fkbp4, gng5, hif1al, hnrnpa1b, hsbp1b, kdelr2b, ldhba, lsm6, mcm7, naa15a, nap1l1, ncapd2, ndufa5, ndufa8, ndufab1a, ndufb4, nkain1, oaz1a, paics, pcna, polr2f, prps1a, psma1, psma2b, psma4, psma6a, psma8, psmb2, psmb3, psmb4, psmc6, psmd1, rbm4.3, rbm5, rnaseh2b, rpa2, rps19, rps4x, rps9, rtn4a, sec61a1a, selenot2, slc16a8, slc39a7, snrpd3l, sox11a, sparc, ssr2, tbca, tfdp2, tgif1, tktb, tuba8l3, ubb, uqcrb, zeb2a, zfp36l1a (PMID 24355176)
- entpd3 (PMID 21704070)

The compound results in increased expression of protein:
- bdnf, gfap, s100b, TNF (PMID 34728274)

The compound results in increased activity of protein:
- ache (PMID 17888594)
- nt5e (PMID 25883026)

The compound results in decreased activity of protein:
- GLUL (PMID 32173352)

The compound affects the expression of protein:
- hand2 (PMID 26884397)

The compound results in decreased expression of protein:
- hsf1 (PMID 24355176)

Interactions in context:
- [the compound co-treated with Benzo(a)pyrene] results in decreased expression of AANAT1 mRNA (PMID 35412187)
- [the compound co-treated with Benzo(a)pyrene] results in decreased expression of ABCA1B mRNA (PMID 35412187)
- [the compound co-treated with Benzo(a)pyrene] results in increased expression of ABCA4B mRNA (PMID 35412187)
- [the compound co-treated with Benzo(a)pyrene] results in increased expression of ABCA7 mRNA (PMID 35412187)
- [the compound co-treated with Benzo(a)pyrene] results in increased expression of ABCB6A mRNA (PMID 35412187)
- [the compound co-treated with Benzo(a)pyrene] results in increased expression of ABCC1 mRNA (PMID 35412187)
- [2-methyl-2H-pyrazole-3-carboxylic acid (2-methyl-4-o-tolylazophenyl)amide inhibits the reaction [the compound co-treated with Benzo(a)pyrene]] which results in increased expression of ABCG2A mRNA (PMID 35412187)
- [Deferoxamine inhibits the reaction [the compound co-treated with Benzo(a)pyrene]] which results in increased expression of ABCG2A mRNA (PMID 35412187)
- [the compound co-treated with Benzo(a)pyrene] results in increased expression of ABCG2A mRNA (PMID 35412187)
- [the compound co-treated with Benzo(a)pyrene] results in increased expression of ABHD4 mRNA (PMID 35412187)
- [the compound co-treated with Benzo(a)pyrene] results in decreased expression of ABRAA mRNA (PMID 35412187)
- [the compound co-treated with Benzo(a)pyrene] results in decreased expression of ACE mRNA (PMID 35412187)
- [the compound co-treated with Benzo(a)pyrene] results in decreased expression of ACOD1 mRNA (PMID 35412187)
- [the compound co-treated with Benzo(a)pyrene] results in increased expression of ACOX1 mRNA (PMID 35412187)
- [the compound co-treated with Benzo(a)pyrene] results in decreased expression of ACTR3 mRNA (PMID 35412187)
- [the compound co-treated with Benzo(a)pyrene] results in increased expression of ADARB1A mRNA (PMID 35412187)
- [the compound co-treated with Benzo(a)pyrene] results in increased expression of ADM2A mRNA (PMID 35412187)
- [the compound co-treated with Benzo(a)pyrene] results in increased expression of AGR1 mRNA (PMID 35412187)
- [the compound co-treated with Benzo(a)pyrene] results in decreased expression of AHCYL2A mRNA (PMID 35412187)
- [Dietary Fats co-treated with the compound co-treated with Diethylhexyl Phthalate] affects the expression of AHR2 mRNA (PMID 33022287)
- [the compound co-treated with Benzo(a)pyrene] results in increased expression of AHR2 mRNA (PMID 35412187)
- [the compound co-treated with Benzo(a)pyrene] results in increased expression of ALAS1 mRNA (PMID 35412187)
- [the compound co-treated with Benzo(a)pyrene] results in increased expression of ALAS2 mRNA (PMID 35412187)
- [the compound co-treated with Benzo(a)pyrene] results in decreased expression of ALPI.2 mRNA (PMID 35412187)
- [the compound co-treated with Benzo(a)pyrene] results in increased expression of AND2 mRNA (PMID 35412187)
- [the compound co-treated with Benzo(a)pyrene] results in increased expression of AND4 mRNA (PMID 35412187)
- [the compound co-treated with Benzo(a)pyrene] results in decreased expression of ANKRD33AA mRNA (PMID 35412187)
- [the compound co-treated with Benzo(a)pyrene] results in decreased expression of ANXA3B mRNA (PMID 35412187)
- [the compound co-treated with Benzo(a)pyrene] results in increased expression of APOA4B.1 mRNA (PMID 35412187)
- [the compound co-treated with Benzo(a)pyrene] results in increased expression of APOA4B.2 mRNA (PMID 35412187)
- [the compound co-treated with Benzo(a)pyrene] results in increased expression of APOC1 mRNA (PMID 35412187)
- [the compound co-treated with Benzo(a)pyrene] results in increased expression of APOC2 mRNA (PMID 35412187)
- [the compound co-treated with Benzo(a)pyrene] results in increased expression of APODB mRNA (PMID 35412187)
- [the compound co-treated with Benzo(a)pyrene] results in increased expression of ARG2 mRNA (PMID 35412187)
- [the compound co-treated with Benzo(a)pyrene] results in decreased expression of ARID5A mRNA (PMID 35412187)
- [the compound co-treated with Benzo(a)pyrene] results in increased expression of ARL3L1 mRNA (PMID 35412187)
- [the compound co-treated with Benzo(a)pyrene] results in decreased expression of ARPC1B mRNA (PMID 35412187)
- [the compound co-treated with Benzo(a)pyrene] results in increased expression of ARR3A mRNA (PMID 35412187)
- [sodium arsenite co-treated with the compound] results in decreased expression of AS3MT mRNA (PMID 29361514)
- [the compound co-treated with Benzo(a)pyrene] results in decreased expression of ASAH2 mRNA (PMID 35412187)
- [the compound co-treated with Benzo(a)pyrene] results in increased expression of ASPH mRNA (PMID 35412187)
- [sodium arsenite co-treated with the compound] results in increased expression of ATF6 mRNA (PMID 29361514)
- [the compound co-treated with Benzo(a)pyrene] results in increased expression of ATOX1 mRNA (PMID 35412187)
- [the compound co-treated with Benzo(a)pyrene] results in decreased expression of ATP5IF1A mRNA (PMID 35412187)
- [the compound co-treated with Benzo(a)pyrene] results in increased expression of ATXN1B mRNA (PMID 35412187)
- [the compound co-treated with Benzo(a)pyrene] results in decreased expression of B2M mRNA (PMID 35412187)
- [the compound co-treated with Benzo(a)pyrene] results in increased expression of BAIAP2B mRNA (PMID 35412187)
- [the compound co-treated with Benzo(a)pyrene] results in decreased expression of BARX2 mRNA (PMID 35412187)
- [the compound co-treated with Benzo(a)pyrene] results in decreased expression of BHLHE41 mRNA (PMID 35412187)
- [the compound co-treated with Benzo(a)pyrene] results in increased expression of BLVRA mRNA (PMID 35412187)
- [the compound co-treated with Benzo(a)pyrene] results in increased expression of BLVRB mRNA (PMID 35412187)
- [the compound co-treated with Benzo(a)pyrene] results in increased expression of BMAL1B mRNA (PMID 35412187)
- [the compound co-treated with Benzo(a)pyrene] results in decreased expression of C3A.6 mRNA (PMID 35412187)
- [the compound co-treated with Benzo(a)pyrene] results in decreased expression of CA15A mRNA (PMID 35412187)
- [the compound co-treated with Benzo(a)pyrene] results in decreased expression of CA15C mRNA (PMID 35412187)
- [the compound co-treated with Benzo(a)pyrene] results in decreased expression of CA4B mRNA (PMID 35412187)
- [the compound co-treated with Benzo(a)pyrene] results in increased expression of CABP1A mRNA (PMID 35412187)
- [the compound co-treated with Benzo(a)pyrene] results in increased expression of CABP5B mRNA (PMID 35412187)
- [the compound co-treated with Benzo(a)pyrene] results in increased expression of CACNA2D4B mRNA (PMID 35412187)
- [the compound co-treated with Benzo(a)pyrene] results in decreased expression of CALCOCO2 mRNA (PMID 35412187)
- [the compound co-treated with Benzo(a)pyrene] results in increased expression of CAMK1DA mRNA (PMID 35412187)
- [the compound co-treated with Benzo(a)pyrene] results in increased expression of CAMK1DB mRNA (PMID 35412187)
- [2-methyl-2H-pyrazole-3-carboxylic acid (2-methyl-4-o-tolylazophenyl)amide inhibits the reaction [the compound co-treated with Benzo(a)pyrene]] which results in increased expression of CASP3A mRNA (PMID 35412187)
- [the compound co-treated with Benzo(a)pyrene] results in increased expression of CASP3A mRNA (PMID 35412187)
- [the compound co-treated with Benzo(a)pyrene] results in increased expression of CASP3B mRNA (PMID 35412187)
- [the compound co-treated with Benzo(a)pyrene] results in increased expression of CASTOR1 mRNA (PMID 35412187)
- [the compound co-treated with Benzo(a)pyrene] results in increased expression of CAT mRNA (PMID 35412187)
- [the compound co-treated with Benzo(a)pyrene] results in increased expression of CBR1 mRNA (PMID 35412187)
- [the compound co-treated with Benzo(a)pyrene] results in increased expression of CCDC136A mRNA (PMID 35412187)
- [the compound co-treated with Benzo(a)pyrene] results in decreased expression of CCL25A mRNA (PMID 35412187)
- [the compound co-treated with Benzo(a)pyrene] results in decreased expression of CCL25B mRNA (PMID 35412187)
- [the compound co-treated with Benzo(a)pyrene] results in decreased expression of CCR12A mRNA (PMID 35412187)
- [the compound co-treated with Benzo(a)pyrene] results in decreased expression of CD74A mRNA (PMID 35412187)
- [the compound co-treated with Benzo(a)pyrene] results in decreased expression of CDC25B mRNA (PMID 35412187)
- [the compound co-treated with Benzo(a)pyrene] results in decreased expression of CDKN1A mRNA (PMID 35412187)
- [the compound co-treated with Benzo(a)pyrene] results in decreased expression of CEACAM1 mRNA (PMID 35412187)
- [the compound co-treated with Benzo(a)pyrene] results in increased expression of CHRND mRNA (PMID 35412187)
- [the compound co-treated with Benzo(a)pyrene] results in decreased expression of CIPCA mRNA (PMID 35412187)
- [the compound co-treated with Benzo(a)pyrene] results in increased expression of CLDNC mRNA (PMID 35412187)
- [the compound co-treated with Benzo(a)pyrene] results in increased expression of CLIP2 mRNA (PMID 35412187)
- [the compound co-treated with Benzo(a)pyrene] results in increased expression of CMBL mRNA (PMID 35412187)
- [the compound co-treated with Benzo(a)pyrene] results in decreased expression of CMKLR1 mRNA (PMID 35412187)
- CNR1 protein affects the reaction [the compound affects the expression of HAND2 protein] (PMID 26884397)
- [the compound co-treated with Benzo(a)pyrene] results in increased expression of COA3A mRNA (PMID 35412187)
- [the compound co-treated with Benzo(a)pyrene] results in increased expression of COPZ2 mRNA (PMID 35412187)
- [the compound co-treated with Benzo(a)pyrene] results in increased expression of COQ8B mRNA (PMID 35412187)
- [the compound co-treated with Benzo(a)pyrene] results in decreased expression of CORO1A mRNA (PMID 35412187)
- [the compound co-treated with Benzo(a)pyrene] results in increased expression of CORO2BA mRNA (PMID 35412187)
- [the compound co-treated with Benzo(a)pyrene] results in increased expression of CORO2BB mRNA (PMID 35412187)
- [the compound co-treated with Benzo(a)pyrene] results in increased expression of COX15 mRNA (PMID 35412187)
- [the compound co-treated with Benzo(a)pyrene] results in increased expression of COX17 mRNA (PMID 35412187)
- [Dietary Fats co-treated with the compound co-treated with Diethylhexyl Phthalate] affects the expression of CP mRNA (PMID 33022287)
- [the compound co-treated with Benzo(a)pyrene] results in increased expression of CPDP mRNA (PMID 35412187)
- [the compound co-treated with Benzo(a)pyrene] results in decreased expression of CPO mRNA (PMID 35412187)
- [the compound co-treated with Benzo(a)pyrene] results in increased expression of CPT1AB mRNA (PMID 35412187)
- [the compound co-treated with Benzo(a)pyrene] results in increased expression of CPT1CB mRNA (PMID 35412187)
- [the compound co-treated with Benzo(a)pyrene] results in increased expression of CREB3L3A mRNA (PMID 35412187)
- [the compound co-treated with Benzo(a)pyrene] results in increased expression of CRTAC1A mRNA (PMID 35412187)
- [the compound co-treated with Benzo(a)pyrene] results in increased expression of CRY1A mRNA (PMID 35412187)
- [the compound co-treated with Benzo(a)pyrene] results in increased expression of CRY3A mRNA (PMID 35412187)
- [the compound co-treated with Benzo(a)pyrene] results in increased expression of CRY3B mRNA (PMID 35412187)
- [the compound co-treated with Benzo(a)pyrene] results in increased expression of CRY5 mRNA (PMID 35412187)
- [the compound co-treated with Benzo(a)pyrene] results in increased expression of CRY-DASH mRNA (PMID 35412187)
- [the compound co-treated with Benzo(a)pyrene] results in decreased expression of CSF1RA mRNA (PMID 35412187)
- [the compound co-treated with Benzo(a)pyrene] results in decreased expression of CTSBA mRNA (PMID 35412187)
- [the compound co-treated with Benzo(a)pyrene] results in increased expression of CTSBB mRNA (PMID 35412187)
- [the compound co-treated with Benzo(a)pyrene] results in decreased expression of CTSC mRNA (PMID 35412187)
- [the compound co-treated with Benzo(a)pyrene] results in increased expression of CTSL.1 mRNA (PMID 35412187)
- [the compound co-treated with Benzo(a)pyrene] results in decreased expression of CTSS2.1 mRNA (PMID 35412187)
- [the compound co-treated with Benzo(a)pyrene] results in decreased expression of CTSS2.2 mRNA (PMID 35412187)
- [the compound co-treated with Benzo(a)pyrene] results in decreased expression of CXCL32B.1 mRNA (PMID 35412187)
- [the compound co-treated with Benzo(a)pyrene] results in decreased expression of CXCL8B.3 mRNA (PMID 35412187)
- [the compound co-treated with Benzo(a)pyrene] results in decreased expression of CXL34B.11 mRNA (PMID 35412187)
- [the compound co-treated with Benzo(a)pyrene] results in decreased expression of CYBB mRNA (PMID 35412187)
- [2-methyl-2H-pyrazole-3-carboxylic acid (2-methyl-4-o-tolylazophenyl)amide inhibits the reaction [the compound co-treated with Benzo(a)pyrene]] which results in increased expression of CYP1A mRNA (PMID 35412187)
- [the compound co-treated with Benzo(a)pyrene] results in increased expression of CYP1A mRNA (PMID 35412187)
- [the compound co-treated with Benzo(a)pyrene] results in increased expression of CYP1B1 mRNA (PMID 35412187)
- [the compound co-treated with Benzo(a)pyrene] results in increased expression of CYP1C2 mRNA (PMID 35412187)
- [the compound co-treated with Benzo(a)pyrene] results in increased expression of CYP24A1 mRNA (PMID 35412187)
- [the compound co-treated with Benzo(a)pyrene] results in increased expression of CYP27A1.1 mRNA (PMID 35412187)
- [the compound co-treated with Benzo(a)pyrene] results in increased expression of CYP2AE1 mRNA (PMID 35412187)
- [the compound co-treated with Benzo(a)pyrene] results in increased expression of CYP2K16 mRNA (PMID 35412187)
- [the compound co-treated with Benzo(a)pyrene] results in increased expression of CYP2Y3 mRNA (PMID 35412187)
- [Dietary Fats co-treated with the compound co-treated with Diethylhexyl Phthalate] affects the expression of CYP4T8 mRNA (PMID 33022287)
- [the compound co-treated with Benzo(a)pyrene] results in decreased expression of CYP7A1 mRNA (PMID 35412187)
- [the compound co-treated with Benzo(a)pyrene] results in decreased expression of CYP8B1 mRNA (PMID 35412187)
- [the compound co-treated with Benzo(a)pyrene] results in decreased expression of DBPA mRNA (PMID 35412187)
- [the compound co-treated with Benzo(a)pyrene] results in decreased expression of DBPB mRNA (PMID 35412187)
- [the compound co-treated with Benzo(a)pyrene] results in increased expression of DDB2 mRNA (PMID 35412187)
- [sodium arsenite co-treated with the compound] results in increased expression of DDIT3 mRNA (PMID 29361514)
- [the compound co-treated with Benzo(a)pyrene] results in increased expression of DDT mRNA (PMID 35412187)
- [the compound co-treated with Benzo(a)pyrene] results in increased expression of DEGS2 mRNA (PMID 35412187)
- [the compound co-treated with Benzo(a)pyrene] results in increased expression of DHDH.1 mRNA (PMID 35412187)
- [the compound co-treated with Benzo(a)pyrene] results in increased expression of DHRS11B.2 mRNA (PMID 35412187)
- [the compound co-treated with Benzo(a)pyrene] results in increased expression of DHRS12 mRNA (PMID 35412187)

Compound: Ethanol (MeSH D000431)
